Organism: Homo sapiens
Location: Nucleus; Chromosome
General function: Involved in DNA binding
Specific function: Core component of nucleosome. Nucleosomes wrap and compact DNA into chromatin, limiting DNA accessibility to the cellular machineries which require DNA as a template. Histones thereby play a central role in transcription regulation, DNA repair, DNA replication and chromosomal stability. DNA accessibility is regulated via a complex set of post-translational modifications of histones, also called histone code, and nucleosome remodeling
Domains: Histone (PF00125)

## Associated metabolites
Calcium

## Gene Ontology
Component: membrane-bounded organelle; protein-dna complex; nucleosome; nucleus; intracellular membrane-bounded organelle; organelle; macromolecular complex
Function: binding; nucleic acid binding; dna binding
Process: chromatin organization; chromosome organization; organelle organization; nucleosome assembly; cellular component organization at cellular level; nucleosome organization; cellular process

## References
PMID 14574404, PMID 15489334, PMID 19203578, PMID 15010469, PMID 18001824, PMID 18001825, PMID 19203579, PMID 12408966, PMID 15078818, PMID 15386022, PMID 15823041, PMID 16359901, PMID 16702407, PMID 16319397

Protein: Histone H2A type 1-H (gene HIST1H2AH, UniProt Q96KK5, HMDBP07728, locus 6p21.33); also called Histone H2A/s